PIAs recapitulate the activity of two tumor suppressors that converge on mTOR
Phosphatidylinositol Ether Lipid Analogues Induce AMP-Activated Protein Kinase–Dependent Death in LKB1-Mutant Non–Small Cell Lung Cancer Cells. Regan M. Memmott, et al. Cancer Res. ;68(2):580-588. PMC3558831, F6

PIAs recapitulate the activity of two tumor suppressors that converge on mTOR. PIAs independently inhibit Akt and activate AMPK to negatively regulate the mTOR pathway in cells. Cellular activation of AMPK by PIAs occurs by a CaMKKβ-dependent mechanism. Conversely, other activators of AMPK (AICAR and metformin) activate AMPK by an LKB1-dependent mechanism. Gray boxes, tumor suppressors.

Candidate Homo sapiens genes, from OCR of the figure and alias matching: PTEN, TSC2, MTOR
Candidate Mus musculus genes, from OCR of the figure and alias matching: Pten, Tsc2, Mtor
